Model of subcellular compartmentalization of the biotin biosynthetic pathway in eukaryotes
Expanding functional repertoires of fungal peroxisomes: contribution to growth and survival processes. Jun-ichi Maruyama, et al. Front Physiol. 2013;4:177. PMC3713238, F6
